Pathway figure: Cell-type expression patterns of carbon metabolism-related genes in V
Paper: Cell-Type Transcriptomes of the Multicellular Green Alga Volvox carteri Yield Insights into the Evolutionary Origins of Germ and Somatic Differentiation Programs. Gavriel Y. Matt, et al. G3 (Bethesda). 2018 Feb;8(2):531-550. PMC5919742, F7
Candidate Homo sapiens genes, from OCR of the figure and alias matching: ACP1, ACP2, FBP1, UXS1, PGM5, MBP, RGP1, PCK2, PCK1, ECH1, IDH1, OGA, MAS1, GIP, BCC1, BCC2, IDH2

Caption: Cell-type expression patterns of carbon metabolism-related genes in V. carteri. Major pathways of central carbon metabolism are depicted as flow diagrams. Large shapes with colored shading and colored text labels are used to indicate subcellular compartments where indicated metabolic steps occur (chloroplast, mitochondrion, peroxisome, and cytosol). Major carbon sinks of starch and free fatty acids are also cartooned. Metabolites are in black lettering, chemical reactions are represented by solid arrows, and metabolite shuttling between subcellular compartments is represented by dashed arrows. Red arrows indicate a putative pathway for sugar biosynthesis in somatic cells. Genes encoding enzymes for indicated steps are in white lettering and surrounded by boxes that are color-coded according to their germ–soma expression patterns (color key in the upper left). Only genes with differential germ–soma gene expression are shown. Genes encoding subunits of a protein complex are grouped together in larger boxes. Paralogs inferred to have similar functions are grouped together in single boxes and separated by commas. Cell-type expression patterns of grouped paralogs were determined by computing the ratios of summed expression levels of paralogs in each cell-type (see Materials and Methods; Datasets S6 and S7). ECM, extracellular matrix; TCA, tricarboxylic acid.
